A compound

Properties
* Formula: C10H16O2
* Exact mass: 168.1150
* Mol weight: 168.23

Reactions
* Reduced putidaredoxin + (+)-Camphor + Oxygen <=> this compound + Oxidized putidaredoxin + H2O (R03818, EC 1.14.15.1)
* this compound + NAD+ <=> (+)-Bornane-2,5-dione + NADH + H+ (R10021, EC 1.1.1.327)

Pathways
* Pinene, camphor and geraniol degradation (map00907)
* Microbial metabolism in diverse environments (map01120)

Classification
* Lipids > PR  Prenol lipids > PR01 Isoprenoids > PR0102 C10 isoprenoids (monoterpenes) > PR010212 Bicyclic monoterpenoids

The compound described above: (+)-exo-5-Hydroxycamphor
KEGG compound C03448
Also called: 5-exo-Hydroxycamphor; (1R,4R,5R)-5-Hydroxy-1,7,7-trimethylbicyclo[2.2.1]heptan-2-one

Cross-references
* PubChem: 6270
* ChEBI: 15398 20570
* LIPIDMAPS: LMPR0102120048
* PDB-CCD: CAH[PDBj]
* NIKKAJI: J381.144A
